Pathway figure: Heme biosynthetic pathway
Paper: Porphyria Cutanea Tarda in a Patient With Hereditary Hemochromatosis: A Complex Overlap Disorder. Alexander Muacevic, et al. Cureus. 2024 Nov 20;16(11). PMC11578537, F6

Caption: Heme synthesis begins in the mitochondria with the formation of delta (δ)-aminolevulinic acid (ALA) from glycine and succinyl-CoA via ALA synthase (ALAS), the rate-limiting step in the liver. δ-ALA subsequently undergoes six additional enzymatic reactions to yield protoporphyrin, which is then coupled to iron to form heme. Uroporphyrinogen decarboxylase (UROD) is the fifth enzyme in the heme synthesis pathway, catalyzing the four-step decarboxylation of uroporphyrinogen III and I to coproporphyrinogen III and I. Hepatic UROD is inhibited in all patients with PCT (only ~20% harbor an inherited UROD pathogenic mutation). In PCT, alcohol consumption exacerbates the disease further by increasing iron absorption and free radical production, stimulating hepatic δ-ALA, inhibiting uroporphyrinogen III decarboxylase, in addition to being independently hepatotoxic [11]CoA, coenzyme A; PCT, porphyria cutanea tarda
